SRC: innate immunity interactions
Curated in InnateDB. Organism: Homo sapiens.

- ADRB2 physically associates with SRC (physical association). anti tag coimmunoprecipitation, fibroblast, kidney, PMID 11013230
- Adrb3 physically associates with SRC (physical association). anti tag coimmunoprecipitation, fibroblast, kidney, PMID 11013230
- MYLK physically associates with SRC (physical association). coimmunoprecipitation, endothelial cell, pulmonary artery endothelium, PMID 10362724
- RORA physically associates with SRC (physical association). two hybrid, PMID 15604093
- SRC directly interacts with THRB (direct interaction). pull down, PMID 15249124
- SRC directly interacts with VDR (direct interaction). pull down, PMID 15249124
- SRC phosphorylates Cttn (phosphorylation reaction; SRC as enzyme, Cttn as enzyme target). protein kinase assay, PMID 9153252
- SRC physically associates with PLA2G4A (physical association). anti bait coimmunoprecipitation, astrocyte, brain, PMID 20379791
- SRC physically associates with TLR4 (physical association). anti bait coimmunoprecipitation, astrocyte, brain, PMID 20379791